Reaction: H2O + L-Galactonolactone <-> L-Galactonate (SABIO-RK)

Rattus norvegicus: gluconolactonase (EC 3.1.1.17). Source: Purification and comparison of sex-dependent and sex-independent gulonolactonase of rats (PMID 4198064).
  L-Galactonolactone + H2O => L-Galactonate; tissue kidney; cofactor Mn2+; rate law Michaelis-Menten; pH 6.8, 28 °C; concentration(Mn2+) 0.0167 M, Km(L-Galactonolactone) 0.0322 M
  L-Galactonolactone + H2O => L-Galactonate; tissue liver; cofactor Mn2+; rate law Michaelis-Menten; pH 6.8, 28 °C; Km(L-Galactonolactone) 0.0345 M, Vmax 0.0004167 mol s^-1 g^-1, concentration(Mn2+) 0.0167 M